MNXR199243: succinate:ubiquinone oxidoreductase

Reaction: succinate (MNXM25) + a ubiquinone (MNXM731777) = fumarate (MNXM737340) + Ubiquinol (MNXM90307)
Not balanced or not checked.
EC numbers: 1.3.5.1 (succinate dehydrogenase)

The same reaction in each source database:
- KEGG R13223 (succinate:ubiquinone oxidoreductase): Ubiquinone + Succinate <=> Ubiquinol + Fumarate
